Pathway figure: An Activating Transcription Factor 5-Mediated Survival Pathway as a Target for Cancer Therapy
Paper: An Activating Transcription Factor 5-Mediated Survival Pathway as a Target for Cancer Therapy. Zhi Sheng, et al. Oncotarget. 2010 Oct;1(6):457-460. PMC3069685, F2
Candidate Homo sapiens genes, from OCR of the figure and alias matching: FRS2, PAK1, CREB3L2, ATF5, MCL1

Caption: Cell surface receptors (FGFR or EGFR) activate RAS/MAPK or PI3K signaling pathways through FGFR substrate 2 (FRS2) and culminate in the activation of CREB3L2, which in turn stimulates transcription of ATF5. ATF5 then antagonizes apoptosis by directly up-regulating expression of the anti-apoptotic factor MCL1. Commercially available pharmacological inhibitors of several components of the ATF5-mediated survival pathway are indicated in gray.
